Organism: Escherichia coli K-12 MG1655
EC: 7.1.1.-
Location: Cytoplasm. Cell inner membrane; Peripheral membrane protein
General function: Involved in oxidoreductase activity, acting on NADH or NADPH
Specific function: NDH-1 shuttles electrons from NADH, via FMN and iron- sulfur (Fe-S) centers, to quinones in the respiratory chain. The immediate electron acceptor for the enzyme in this species is believed to be ubiquinone. Couples the redox reaction to proton translocation (for every two electrons transferred, four hydrogen ions are translocated across the cytoplasmic membrane), and thus conserves the redox energy in a proton gradient

Reactions
a menaquinone + 4 Hydrogen ion + NADH => a menaquinol + NAD
4 Hydrogen ion + Menaquinone 8 + NADH => Menaquinol 8 + NAD + 3 Hydrogen ion
NADH + Ubiquinone-1 <=> NAD + Ubiquinol-8

Metabolites
2-Demethylmenaquinol 8; 2-Demethylmenaquinone 8; Hydrogen ion; Hydroquinone; Menaquinol 8; NAD; NADH; Quinone; Ubiquinol-1; Ubiquinol-8; Ubiquinone-1; Ubiquinone-8

Gene Ontology
Function: binding; catalytic activity; cofactor binding; NAD or NADH binding; NADH dehydrogenase (quinone) activity; NADH dehydrogenase (ubiquinone) activity; NADH dehydrogenase activity; nucleotide binding; oxidoreductase activity; oxidoreductase activity, acting on NADH or NADPH; quinone binding
Process: metabolic process; oxidation reduction

References
PMID 9278503, PMID 11997136, PMID 16738553, PMID 7607227, PMID 8157582, PMID 16079137, PMID 7690854, PMID 9205837

Protein: NADH-quinone oxidoreductase subunit C/D (nuoC, b2286, UniProt P33599); also called NADH dehydrogenase I subunit C/D, NDH-1 subunit C/D, NUO3/NUO4